Pathway: candicidin biosynthesis
Organism: Oryza sativa subsp. japonica (Rice)

Class: Antibiotic biosynthesis

Member: Probable aminodeoxychorismate synthase, chloroplastic, gene ADCS (Os06g0699700), UniProt Q5Z856, EC 2.6.1.85
  chorismate + L-glutamine = 4-amino-4-deoxychorismate + L-glutamate [RHEA:11672]
  Location: Plastid, chloroplast
  Function: Bifunctional enzyme that catalyzes the biosynthesis of 4-amino-4-deoxychorismate (ADC) from chorismate and glutamine. In the first step, a glutamine amidotransferase generates ammonia that is channelled between the binding sites of glutamine and chorismate and used along with chorismate in the second step, catalyzed by aminodeoxychorismate synthase, to produce ADC. Required for the synthesis of 4-aminobenzoate (PABA), an important component in tetrahydrofolate biosynthesis. Does not possess ADC lyase activity (By similarity).
